Compound: Melithiazol A
KEGG compound C15696

[Properties]
* Formula: C20H26N2O4S2
* Exact mass: 422.1334
* Mol weight: 422.5614
* Sequence: 0 Iso  1 Cys  2 Cys  3 Mam  4 Mtm  5 Man  6 Gly
* Type: PKNRP
* Organism: Myxobacteria; Melittangium lichenicola
* Gene: 0 MelB [UP:Q70P98]; 1 MelC [UP:Q70P97]; 2-3 MelD [UP:Q70P96]; 4 MelE [UP:Q70P95]; 5 MelF [UP:Q70P94]; 6 MelG [UP:Q70P93]

[Cross-references]
* PubChem: 47205022
* ChEBI: 80030
* NIKKAJI: J1.177.044D
